Reaction: 1,3-beta-D-Galactosyl-N-acetyl-D-glucosaminyl-1,3-beta-D-galactosyl-1,4-D-glucosylceramide + UDP-alpha-D-galactose <=> Ceramidepentasaccharide + UDP
KEGG reaction R04644

Equation:
1,3-beta-D-Galactosyl-N-acetyl-D-glucosaminyl-1,3-beta-D-galactosyl-1,4-D-glucosylceramide + UDP-alpha-D-galactose <=> Ceramidepentasaccharide + UDP

Compounds:
  UDP (C00015, C9H14N2O12P2)
  UDP-alpha-D-galactose (C00052, C15H24N2O17P2)
  1,3-beta-D-Galactosyl-N-acetyl-D-glucosaminyl-1,3-beta-D-galactosyl-1,4-D-glucosylceramide (C04910, C45H79N2O23R)
  Ceramidepentasaccharide (C06129)
